A drug group

Class:
  Anti-inflammatory
  DG01955  Corticosteroid
  DG02068  Glucocorticoid

Name of this drug group: Diflucortolone
KEGG drug group DG00417

Members:
  D03812  Diflucortolone (USAN)
  D01764  Diflucortolone valerate (JP19)  <JP>
  D03813  Diflucortolone pivalate (USAN)

Comment:
  ATC code: D07AC06 D07XC04
